POLQ (Homo sapiens): relations recorded in PhosphoSitePlus

POLQ has its phosphorylation controlled by PLK1 [PMID 37674080].